p38 MAPK Regulates Expression of Immune Response Genes and Contributes to Longevity in C. elegans
p38 MAPK Regulates Expression of Immune Response Genes and Contributes to Longevity in C. elegans . Emily R Troemel, et al. PLoS Genet. 2006 Nov;2(11):e183. PMC1635533, F6

We propose that the PMK-1 p38 MAPK pathway plays an active role in response to bacterial pathogens. PMK-1 controls basal levels of pathogen response genes on E. coli and also mediates induction of these genes upon infection. In contrast, DAF-16 controls a separate group of immune genes and does not mediate the infection response, but does turn down expression of some pathogen-induced genes. Certain pathogen response genes are induced independently of PMK-1 or DAF-16, indicating the existence of a third pathway. PMK-1 is required for the enhanced pathogen resistance of daf-2 mutants because it is the predominant pathway contributing to immunity. Finally, we suggest that PMK-1 contributes to enhanced longevity of daf-2 mutants because intact immune function promotes longevity.

Text mining of the figure suggests these Caenorhabditis elegans genes: daf-2, daf-16, pmk-1
